PGA2 (cpd03542) in ModelSEED biochemistry

formula C20H29O4, charge -1, mass 333.0; SMILES CCCCC[C@H](O)/C=C/[C@H]1C=CC(=O)[C@@H]1C/C=C\CCCC(=O)[O-]; InChIKey MYHXHCUNDDAEOZ-FOSBLDSVSA-M

Synonyms: (5E)-7-{2-[(1E,3S)-3-hydroxyoct-1-en-1-yl]-5-oxocyclopent-3-en-1-yl}hept-5-enoate; (5Z,13E,15S)-15-hydroxy-9-oxoprosta-5,10,13-trien-1-oate; Medullin; Prostaglandin A2; prostaglandin 2; prostaglandin A2

KEGG C05953; MetaCyc CPD-21228; ChEBI 133370

Formed in:
- Dinoprostone => H2O + PGA2 (rxn01882)
Consumed in:
- PGA2 => PGC2 (rxn03428)
- GSH + PGA2 <=> prostaglandin A2-S-(R)-glutathione (rxn53016)
- GSH + PGA2 <=> prostaglandin A2-S-(S)-glutathione (rxn53017)
- NAD + PGA2 => NADH + H+ + 15-dehydro-prostaglandin A2 (rxn59085)
- PGA2 => PGB2 (rxn59654)